Organism: Homo sapiens
Location: Melanosome; Secreted; extracellular space; extracellular matrix; basement membrane
General function: Involved in calcium ion binding
Specific function: Calcium-regulated membrane-binding protein whose affinity for calcium is greatly enhanced by anionic phospholipids. It binds two calcium ions with high affinity. May be involved in heat-stress response
Domains: Annexin (PF00191)

Associated metabolites
Calcium

Gene Ontology
Function: enzyme regulator activity; calcium-dependent phospholipid binding; phospholipase inhibitor activity; lipase inhibitor activity; enzyme inhibitor activity; cation binding; cytoskeletal protein binding; phospholipid binding; ion binding; metal ion binding; binding; protein binding; calcium ion binding; lipid binding

References
PMID 15489334, PMID 19608861, PMID 17081983, PMID 17924679, PMID 18083107, PMID 17081065, PMID 17974005, PMID 17287340, PMID 15951569, PMID 19534553, PMID 16572171, PMID 17389395, PMID 16565220, PMID 3013422, PMID 2174397, PMID 1825830, PMID 8110754, PMID 8117306, PMID 8449982, PMID 2946940, PMID 15302870, PMID 8636985

Protein: Annexin A2 (gene ANXA2, UniProt P07355, HMDBP02277, locus 15q22.2); also called Annexin II, Annexin-2, Calpactin I heavy chain, Calpactin-1 heavy chain, Chromobindin-8, Lipocortin II, PAP-IV, Placental anticoagulant protein IV, Protein I, p36